ZDHHC5 in non-cancer diseases
ZDHHC5: a pivotal palmitoyltransferase orchestrating signaling networks – unraveling mechanisms and therapeutic horizons. Yan-Wen Wang, et al. Biomark Res. 2026;14(NA). PMC13307720, F6

Mechanisms of ZDHHC5 in non-cancer diseases. A. ZDHHC5 adds palmitoyl groups to Cys837 and Cys838 within the LRR domain of NLRP3. This modification enhances the binding of NLRP3 to NEK7, ultimately leading to inflammasome activation. B. ZDHHC5 palmitoylation of NOD2 does prevent autophagic degradation via the SQSTM1/p62 pathway, it also increases membrane localization and enables NOD function. However, pathogenic mutants like NOD2S-R444C exhibit enhanced binding to ZDHHC5, resulting in hyper-palmitoylation, aberrant stabilization, and excessive inflammation. C. In diabetic retinopathy, ZDHHC5 mediates the palmitoylation of the protective protein SMPDL3B. This modification enhances SMPDL3B’s protein stability, thereby helping to suppress vascular inflammation and oxidative stress under high glucose conditions, conferring a protective effect. D. In osteoarthritis, ZDHHC5 acts as the primary palmitoyltransferase to modify NOD2. This palmitoylation suppresses macrophage activation, thereby alleviating synovial inflammation and ameliorating disease progression. E. High-fat diet prompt ZDHHC5 to palmitoylate PKCδ. This modification activates PKCδ, which then triggers the NLRP3 inflammatory pathway in hypothalamic microglia. This process disrupts hepatic lipid metabolism remotely by suppressing the TRH-TSH-thyroid axis, ultimately leading to fatty liver disease. F. ZDHHC5 palmitoylates the host proteases Furin and PC7, targeting them to lipid raft microdomains at the plasma membrane. This spatial reorganization enables the proteases to co-localize with and proteolytically cleave the anthrax toxin precursor, which is essential for toxin activation. G. ZDHHC5 forms a complex with GOLGA7 to facilitate SARS-CoV-2 entry by directly binding to the viral S protein. This interaction is independent of ZDHHC5‘s palmitoyltransferase activity and does not alter S protein palmitoylation or localization. However, the ZDHHC5/GOLGA7 complex is essential for viral entry. H. ZDHHC5 palmitoylates the PEDV S protein. This stabilizes the S protein, thereby facilitating viral assembly, release, and replication

Possible Homo sapiens genes, matched automatically to the figure's text: ZDHHC5, GOLGA7, NLRP3, NEK7, NOD2, SQSTM1, FURIN, SMPDL3B
